Type: complex
Organism: Homo sapiens

Curated causal relations that act on it:
1. NXF1 (Nuclear RNA export factor 1) is a component of [this complex].
  Evidence (PMID 17001072; Homo sapiens): Rbm15 binds to nxf1 and the two proteins cooperate in stimulating rte-mediated mrna export and expression.
2. RBM15 (RNA-binding protein 15) is a component of [this complex].
  Evidence (PMID 17001072; Homo sapiens): Rbm15 binds to nxf1 and the two proteins cooperate in stimulating rte-mediated mrna export and expression.

Regulated entity: RBM15/NXF1
Identifier: SIGNOR-C67
Members: RBM15, NXF1